B3gnt1, UDP-GlcNAc:betaGal beta-1,3-N-acetylglucosaminyltransferase 1 (Rattus norvegicus)

Lipid-related gene in the LIPID MAPS Proteome Database (LMP013108). Gene ID 293667. UniProt D3ZHA1.

Synonyms: B3gnt6;
Alternate names: N-acetyllactosaminide beta-1,3-N-acetylglucosaminyltransferase; UDP-GlcNAc:betaGal beta-1,3-N-acetylglucosaminyltransferase 6;
Map Location: 1q43
KEGG pathways: Glycosaminoglycan biosynthesis - keratan sulfate; Glycosphingolipid biosynthesis - lacto and neolacto series; Metabolic pathways
Reactome pathways: Disease; Glycogen storage diseases; Glycosaminoglycan metabolism; Keratan sulfate biosynthesis; Keratan sulfate/keratin metabolism; MPS I - Hurler syndrome; MPS II - Hunter syndrome; MPS IIIA - Sanfilippo syndrome A; MPS IIIB - Sanfilippo syndrome B; MPS IIIC - Sanfilippo syndrome C; MPS IIID - Sanfilippo syndrome D; MPS IV - Morquio syndrome A; MPS IV - Morquio syndrome B; MPS IX - Natowicz syndrome; MPS VI - Maroteaux-Lamy syndrome; MPS VII - Sly syndrome; Metabolism; Metabolism of carbohydrates; Mucopolysaccharidoses; Myoclonic epilepsy of Lafora
GO function: N-acetyllactosaminide beta-1,3-N-acetylglucosaminyltransferase activity (IEA)
GO process: protein glycosylation (IEA)
Domains: N-acetyllactosaminide beta-1,3-N-acetylglucosaminyltransferase